Organism: Homo sapiens

Receptors in cell-cell communication lists:
1. HRH4 (Histamine H4 receptor): listed by MetaLinksDB; metabolite binding; score 800

Ligand: Na,Na-Dimethylhistamine